Organism: Homo sapiens
Modification: phosphorylation

Substrates and sites (the sources may list a subunit or partner of the modifying enzyme):
AKT1: Thr308 [KEA, SIGNOR; PMID 15743829, 15367694, 18042541, 18160256]; Thr450 [SIGNOR; PMID 11839802]; Ser473 [SIGNOR; PMID 15367694, 18160256]
AKT2: Thr309 [SIGNOR; PMID 15367694, 18160256]; Ser474 [SIGNOR; PMID 15367694, 18160256]
AKT3: Thr305 [SIGNOR; PMID 15367694, 18160256]; Ser472 [SIGNOR; PMID 15367694, 18160256]
ATM: Ser1981 [KEA, SIGNOR; PMID 15510216]
BCL2: Ser87 [SIGNOR; PMID 15225643]
CARD11: Ser644 [SIGNOR; PMID 21157432]
CHEK1: Ser317 [KEA, SIGNOR; PMID 11390642, 17015476]; Ser345 [KEA, SIGNOR; PMID 11390642, 17015476]
CHEK2: Thr68 [SIGNOR; PMID 16596250]
CILK1: Thr157 [SIGNOR; PMID 15988018]; Tyr159 [SIGNOR; PMID 15988018]
CSNK1E: Ser323 [KEA; PMID 10542239]; Thr325 [KEA; PMID 10542239]; Thr334 [KEA; PMID 10542239]; Thr337 [KEA; PMID 10542239]; Ser368 [KEA; PMID 10542239]; Ser405 [KEA; PMID 10542239]; Thr407 [KEA; PMID 10542239]; Ser408 [KEA; PMID 10542239]
DDHD1: Ser711 [SIGNOR; PMID 11328814]; Ser727 [SIGNOR; PMID 11328814]
DOCK6: Ser1194 [SIGNOR; PMID 23462102]
EEF2: Thr57 [SIGNOR; PMID 8386634]; Thr59 [SIGNOR; PMID 8386634]
EIF4E: Ser209 [SIGNOR; PMID 20927323]
ELF1: Thr231 [SIGNOR; PMID 18714041]
FCAR: Ser284 [SIGNOR; PMID 30766540]
FOXO3: Thr32 [SIGNOR; PMID 20110348]; Ser253 [SIGNOR; PMID 20110348]
HDAC4: Ser298 [SIGNOR; PMID 18045992]
HDAC7: Ser155 [SIGNOR; PMID 18339811]; Ser181 [SIGNOR; PMID 18339811]; Ser358 [SIGNOR; PMID 18339811]; Ser486 [SIGNOR; PMID 18339811]
KRT8: Ser432 [SIGNOR; PMID 16554440]
MAP3K1: Ser67 [KEA; PMID 12228228]
MAP3K3: Thr516 [SIGNOR; PMID 20448038]; Ser520 [SIGNOR; PMID 20448038]; Ser526 [SIGNOR; PMID 20448038]
MAP3K7: Thr187 [SIGNOR; PMID 17079228]
MAPK1: Thr185 [SIGNOR; PMID 12840032, 16456541, 7780739]
MAPK15: Thr175 [SIGNOR; PMID 16336213]
MAPK3: Thr202 [SIGNOR; PMID 16456541]
MDM2: Thr216 [SIGNOR; PMID 11983168]
MKNK1: Thr250 [SIGNOR; PMID 20927323]; Thr255 [SIGNOR; PMID 20927323]
PAK1: Ser57 [SIGNOR; PMID 18586681]; Ser199 [SIGNOR; PMID 18586681]; Thr423 [SIGNOR; PMID 18586681]
PDK1: Ser25 [KEA; PMID 10455013]; Ser396 [KEA; PMID 10455013]
PDPK1: Ser25 [KEA; PMID 10455013]; Ser241 [KEA; PMID 12177059]; Ser396 [KEA; PMID 10455013]; Ser410 [KEA; PMID 10455013]
PPME1: Ser15 [SIGNOR; PMID 24841198]
PPP1R14A: Thr38 [KEA; PMID 12563012]
PPP1R1A: Ser67 [SIGNOR; PMID 11278334]
PRKAA2: Thr172 [KEA; PMID 12413941]
PRKCB: Thr500 [SIGNOR; PMID 8749392]; Thr642 [SIGNOR; PMID 8749392]; Ser661 [SIGNOR; PMID 15880462]
PRKCD: Thr507 [SIGNOR; PMID 11959144]; Ser645 [SIGNOR; PMID 11959144]; Ser664 [SIGNOR; PMID 11959144]
PTPRC: Ser1002 [KEA; PMID 10066810]
RACGAP1: Ser387 [SIGNOR; PMID 18201571]; Thr588 [SIGNOR; PMID 18201571]
RAF1: Ser259 [SIGNOR; PMID 16239230]
RPS3: Ser6 [SIGNOR; PMID 15950189]
SNCA: Ser129 [SIGNOR; PMID 21562258]
SP1: Ser59 [SIGNOR; PMID 24382322]
SPHK1: Ser311 [KEA; PMID 16522638]
SRC: Ser12 [SIGNOR; PMID 18069897]
STK3: Thr180 [SIGNOR; PMID 23431053]
STK4: Thr183 [SIGNOR; PMID 23431053]
TFCP2: Ser291 [SIGNOR; PMID 20682773]; Ser309 [SIGNOR; PMID 20682773]
TNNI3: Ser23 [SIGNOR; PMID 15769444]; Ser24 [SIGNOR; PMID 15769444]
TP53: Ser37 [SIGNOR; PMID 14712210]; Thr55 [SIGNOR; PMID 17245430]
TRAF2: Thr117 [SIGNOR; PMID 17188031]

Enzyme: PPP2CA
Protein name: Serine/threonine-protein phosphatase 2A catalytic subunit alpha isoform